Pathway figure: Signaling pathway of ncRNAs in RA
Paper: Non-coding RNAs in Rheumatoid Arthritis: From Bench to Bedside. Jinghua Wang, et al. Front Immunol. 2019;10:3129. PMC6997467, F1
Candidate Homo sapiens genes, from OCR of the figure and alias matching: TLR1, TLR2, MYD88, TOLLIP, TRAF6, ECSIT, TAB1, TAB2, CTNNB1, NEB

Caption: Signaling pathway of ncRNAs in RA. NcRNAs (miRNA, lncRNA, circRNA) are involved in regulating inflammation and autoimmunity, such as immune cell activation, differentiation, and polarization. Some ncRNAs are encapsulated in nanovesicles and exert critical effects on inflammatory and immune cells, and some can function as ceRNA by sponging miRNAs in RA. NcRNAs participate in RA inflammation and autoimmune disorders primarily through TLR4/NF-κB, MAPK/PI3K, and Wnt3a/β-catenin signaling pathways, and so on.
